2-methylbutyrylglycine
Rattus norvegicus, Comparative Toxicogenomics Database, MeSH C016567

Effects on cell and tissue processes:
- [Isoproterenol affects glycine metabolic process] which results in decreased abundance of 2-methylbutyrylglycine, in Heart (PMID 32924446)
